2-heptyl-3-hydroxy-4(1H)-quinolone synthase
EC 1.14.13.182
Class: Oxidoreductases > Acting on paired donors, with incorporation or reduction of molecular oxygen > With NADH or NADPH as one donor, and incorporation of one atom of oxygen into the other donor
Systematic name: 2-heptyl-4(1H)-quinolone,NADH:oxygen oxidoreductase (3-hydroxylating)
Also called: PqsH; 2-heptyl-3,4-dihydroxyquinoline synthase

Reaction
2-heptyl-4(1H)-quinolone + NADH + H+ + O2 = 2-heptyl-3-hydroxy-4(1H)-quinolone + NAD+ + H2O

Reactions in KEGG
2-Heptyl-4(1H)-quinolone + NADH + H+ + Oxygen <=> 2-Heptyl-3-hydroxy-quinolone + NAD+ + H2O (R10467)

Substrates
2-heptyl-4(1H)-quinolone; NADH; H+; O2

Products
2-heptyl-3-hydroxy-4(1H)-quinolone; NAD+; H2O

Pathways
Phenazine biosynthesis (map00405)
Biosynthesis of secondary metabolites (map01110)

Comment
The enzyme from the bacterium Pseudomonas aeruginosa catalyses the terminal step in biosynthesis of the signal molecule 2-heptyl-3,4-dihydroxyquinoline that plays a role in regulation of virulence genes.

Orthologs
2-heptyl-3-hydroxy-4(1H)-quinolone synthase (aqdB, K29171)
2-heptyl-3-hydroxy-4(1H)-quinolone synthase (pqsH, K17940)

History
EC 1.14.13.182 created 2013

References
Schertzer JW et al. Oxygen levels rapidly modulate Pseudomonas aeruginosa social behaviours via substrate limitation of PqsH. Mol Microbiol 77:1527-38 (2010) PMID:20662781
